PROX2
Organism: Homo sapiens
Identifier: Q3B8N5
Protein name: Prospero homeobox protein 2

Regulation collected from pathway and interaction resources:
AR (Androgen receptor) regulates transcription of PROX2 [HTRIdb; PMID 20610535]

Intercellular roles and location: intracellular